Organism: Mus musculus
Source: PhosphoSitePlus kinase-substrate dataset
Notation: residue and position, then seven residues on each side, with modifiable residues in lower case

Substrates (4):
- Tfeb (transcription factor EB): S400 LDFSHGLsFGGGGDE (in vivo, human kinase)
- Smarcd3 (SWI/SNF related BAF chromatin remodeling complex subunit D3): T229 HLVEWHRtPTTQETD (in vivo, human kinase); T229 HLVEWHRtPTTQETD (in vitro)
- Stat1 (signal transducer and activator of transcription 1): S727 tDNLLPMsPEEFDEM in STAT1_TAZ2bind (in vivo and in vitro, human kinase)
- Mapkapk5 (MAP kinase-activated protein kinase 5): T182 VDQGDLMtPQFTPYY in Pkinase (in vivo)

Kinase: Mapk11 (mitogen-activated protein kinase 11)
